2-(prostaglandin E2)-sn-glycero-3-phosphocholine (cpd37738) in ModelSEED biochemistry

formula C28H50NO10P, charge 0; SMILES CCCCC[C@H](O)/C=C/[C@H]1[C@H](O)CC(=O)[C@@H]1C/C=C\CCCC(=O)O[C@H](CO)COP(=O)([O-])OCC[N+](C)(C)C; InChIKey QFBMVHPGUOVSGP-QJRTVADPSA-N

Synonyms: (2R)-2-{[(5Z,11alpha,13E,15S)-11,15-dihydroxy-1,9-dioxoprosta-5,13-dien-1-yl]oxy}-3-hydroxypropyl 2-(trimethylazaniumyl)ethyl phosphate; 2-(prostaglandin E2)-LPC; 2-[9-oxo-(11R,15S)-dihydroxy-(5Z,13E)-prostadienoyl]-sn-glycero-3-phosphocholine

ChEBI 137585

Formed in:
- 2-(prostaglandin H2)-sn-glycero-3-phosphocholine => 2-(prostaglandin E2)-sn-glycero-3-phosphocholine (rxn53660)
Consumed in:
- H2O + 2-(prostaglandin E2)-sn-glycero-3-phosphocholine => H+ + Dinoprostone + Glycerophosphocholine (rxn53549)